Ligand: S100a8
Organism: Rattus norvegicus
Protein name: Protein S100-A8

Receptors in cell-cell communication lists:
- Ager (Advanced glycation end product-specific receptor): listed by ConnectomeDB2025; inferred from the human pair; PMID 28504650
- Alcam (CD166 antigen): listed by ConnectomeDB2025; inferred from the human pair; PMID 27151304
- Cd36 (Platelet glycoprotein 4): listed by ConnectomeDB2025; inferred from the human pair; PMID 11141076
- Cd68: listed by ConnectomeDB2025; PMID 27312849
- Cd69: listed by ConnectomeDB2025; inferred from the human pair; PMID 26296369
- Ly96: listed by ConnectomeDB2025; inferred from the human pair; PMID 17767165
- Mcam (Cell surface glycoprotein MUC18): listed by ConnectomeDB2025; inferred from the human pair; PMID 27151304
- Nptn (Neuroplastin): listed by ConnectomeDB2025; inferred from the human pair; PMID 27388991
- Tlr2: listed by ConnectomeDB2025; inferred from the human pair; PMID 26329314
- Tlr4 (Toll-like receptor 4): listed by ConnectomeDB2025; inferred from the human pair; PMID 17767165, 26329314